LINC01277 (Homo sapiens): relations recorded in Comparative Toxicogenomics Database

LINC01277 is affected by bisphenol A [PMID 31601247]; sodium arsenite [PMID 29301061].